# Idiopathic Nephrotic Syndrome
Organism: Homo sapiens
Source: DisGeNet, disease

Members (2):
- NPHS1, NPHS2